artilacer (cpd24834) in ModelSEED biochemistry

formula C4H12N, charge 1, mass 74.0; SMILES C[N+](C)(C)C; InChIKey QEMXHQIAXOOASZ-UHFFFAOYSA-N

Synonyms: (CH3)4N(+); N,N,N-trimethylmethanaminium; TETRAMETHYLAMMONIUM ION; Tetramethylammonium; Tetramethylammonium ion; [NMe4](+); banikol; tetramethylammonium

KEGG C20292; MetaCyc CPD-7679; ChEBI 46020

Consumed in:
- H+ + artilacer + MtqC-Proteins <=> (CH3)3N + Methylated-MtqC-Proteins (rxn24641, EC 2.1.1.252)
- H+ + Corrinoid + artilacer <=> (CH3)3N + Methylcorrinoid (rxn39971)
- H+ + artilacer + MtqC-Proteins <=> (CH3)3N (rxn44844, EC 2.1.1.252)
- H+ + artilacer + Co(I)-[tetramethylammonium-specific corrinoid protein] <=> (CH3)3N + methyl-Co(III)-[tetramethylammonium-specific corrinoid protein] (rxn54745)